Pathway: L-tryptophan biosynthesis
Organism: Haemophilus influenzae (strain PittEE)

Class: Amino-acid biosynthesis

Sub-pathway: L-tryptophan from chorismate
Step 2 of 5: Anthranilate phosphoribosyltransferase, gene trpD (CGSHiEE_04510), UniProt A5UBZ6, EC 2.4.2.18
  N-(5-phospho-beta-D-ribosyl)anthranilate + diphosphate = 5-phospho-alpha-D-ribose 1-diphosphate + anthranilate [RHEA:11768]
  Cofactors: Mg(2+)
  Evidence for the pathway: by sequence model
Step 5 of 5: Tryptophan synthase alpha chain, gene trpA (CGSHiEE_04745), UniProt A5UC41, EC 4.2.1.20
  (1S,2R)-1-C-(indol-3-yl)glycerol 3-phosphate + L-serine = D-glyceraldehyde 3-phosphate + L-tryptophan + H2O [RHEA:10532]
  Function: The alpha subunit is responsible for the aldol cleavage of indoleglycerol phosphate to indole and glyceraldehyde 3-phosphate.
  Evidence for the pathway: by sequence model
Step 5 of 5: Tryptophan synthase beta chain, gene trpB (CGSHiEE_04740), UniProt A5UC40, EC 4.2.1.20
  (1S,2R)-1-C-(indol-3-yl)glycerol 3-phosphate + L-serine = D-glyceraldehyde 3-phosphate + L-tryptophan + H2O [RHEA:10532]
  Cofactors: pyridoxal 5'-phosphate
  Evidence for the pathway: by sequence model
